Text mining of the figure suggests these Homo sapiens genes: TLR4, IL6

Caption: Alcohol-induced inflammation. Alcohol exerts its effects on both the innate and adaptive immunity. Alcohol not only induces enteric dysbiosis, but also increases intestinal permeability. Pathogen-associated molecular patterns (PAMPs) such as lipopolysaccharide (LPS) interact with TLR4 receptor on Kupffer cells and produce proinflammatory cytokines and chemokines via the NF-κB pathway, leading to liver inflammation. Acetaldehyde induces structural changes in various proteins and generates neoantigens, which elicit an adaptive immune response and contribute to liver inflammation. CCL2: C-C motif chemokine ligand 2; DAMPs: damage-associated molecular patterns; 4-HNE: 4-hydroxynonenal; IL: interleukin; MDA: malondialdehyde; NF-κB: nuclear factor kappa B; ROS: reactive oxygen species; TLR4: toll-like receptor 4; TNFα: tumor necrosis factor alpha; ↑: increased; ↓: decreased. Image created at biorender.com (accessed on 20 August 2021).
Paper: Alcohol’s Impact on the Gut and Liver. Keith Pohl, et al. Nutrients. 2021 Sep;13(9):3170. PMC8472839, F4
Pathway figure: Alcohol’s Impact on the Gut and Liver
